Reaction: (9Z)-octadecenoyl-CoA (MNXM1364155) + L-2-Lysophosphatidylethanolamine (MNXM728376) = Phosphatidylethanolamine (18:0/18:1(9Z)) (MNXM146442) + CoA (MNXM727276)
Not balanced or not checked.
Compounds:
- (9Z)-octadecenoyl-CoA (MNXM1364155; chebi:57387), C39H64N7O17P3S, charge -4, SMILES CCCCCCCC/C=C\CCCCCCCC(=O)SCCNC(=O)CCNC(=O)[C@H](O)C(C)(C)COP(=O)([O-])OP(=O)([O-])OC[C@H]1O[C@@H](N2C=NC3=C2N=CN=C3N)[C@H](O)[C@@H]1OP(=O)([O-])[O-]
- L-2-Lysophosphatidylethanolamine (MNXM728376; seedM:cpd12547), C6H13NO7P*, charge 0, SMILES [*]C(=O)OC[C@@H](O)COP(=O)([O-])OCC[NH3+]
- Phosphatidylethanolamine (18:0/18:1(9Z)) (MNXM146442; biggM:pe1801819Z)
- CoA (MNXM727276; chebi:57287), C21H32N7O16P3S, charge -4, SMILES CC(C)(COP(=O)([O-])OP(=O)([O-])OC[C@H]1O[C@@H](N2C=NC3=C2N=CN=C3N)[C@H](O)[C@@H]1OP(=O)([O-])[O-])[C@@H](O)C(=O)NCCC(=O)NCCS

The same reaction in each source database:
- ModelSEED: Oleoyl-CoA + L-2-Lysophosphatidylethanolamine = CoA + phosphatidylethanolamine (18:0/18:1(9Z))

Names: 1-acylglycerophosphoethanolamine O-acyltransferase (18:0/18:1(9Z)); R_1AGPEAT1801819Z

Source identifiers: ModelSEED rxn35142
MetaNetX MNXR180860
